Left side:
- 2-oxo-3-sulfanylpropanoate [3-mercaptopyruvate]: CHEBI:57678; formula C3H3O3S, charge -1; SMILES O=C([O-])C(=O)CS
- L-cysteinyl-[protein]: GENERIC:10131; reactive part L-cysteine residue (CHEBI:29950)
Right side:
- S-sulfanyl-L-cysteinyl-[protein]: GENERIC:11726; reactive part S-sulfanyl-L-cysteine residue (CHEBI:61963)
- pyruvate: CHEBI:15361; formula C3H3O3, charge -1; SMILES CC(=O)C(=O)[O-]
Reaction SMILES (left to right): O=C([O-])C(=O)CS.*N[C@@H](CS)C(*)=O>>*N[C@@H](CSS)C(*)=O.CC(=O)C(=O)[O-]
Status: approved, chemically balanced.

Literature: PMID:6026243, PMID:16107337, PMID:13436433, PMID:21732914, PMID:13673028, PMID:4550801, PMID:18855522, PMID:13367011

These participants make up RHEA:56296: 2-oxo-3-sulfanylpropanoate + L-cysteinyl-[protein] = S-sulfanyl-L-cysteinyl-[protein] + pyruvate
Cross-references: EcoCyc RXN-18702; MetaCyc RXN-18702
Comment: RHEA:56296 part-of RHEA:21740
